Causal activity model. Organism: Homo sapiens.

1. GTPase activity, enabled by ZNG1E [sequence similarity: GO_REF:0000024]
   part of: protein maturation [GO_REF:0000024]
   directly positively regulates (+) step 2 (ZNG1E zinc chaperone activity) [sequence similarity: GO_REF:0000024]

2. zinc chaperone activity, enabled by ZNG1E [sequence similarity: GO_REF:0000024]
   part of: protein maturation [GO_REF:0000024]
   directly positively regulates (+) step 3 (METAP1 aminopeptidase activity) [sequence similarity: GO_REF:0000024]

3. aminopeptidase activity, enabled by METAP1 [direct assay: PMID 17114291]
   part of: protein maturation [PMID 17114291]

Gene products: METAP1, ZNG1E

Model: Activation of METAP1 activity by zinc chaperone ZNG1 (Human)